Ligand: doxepin
Type: synthetic organic, approved drug

Targets:
H1 receptor [HRH1] (antagonist; pKi 9.5-10.0; human; PMID 12065734)
NET [SLC6A2] (inhibitor, inhibition; pKi 7.5; human)
SERT [SLC6A4] (inhibitor, inhibition; pKi 7.2; human; PMID 9537821)